MNXR158955: Oxidation of R-ibuprofen to 2-hydroxy-ibuprofen in heaptocytes

Reaction: 2-hydroxy-R-ibuprofen (MNXM1091702) + NADP(+) (MNXM5) + H2O (WATER) = Ibuprofen-R (MNXM1093221) + O2 (MNXM735438) + NADPH (MNXM738702)
Not balanced or not checked.
Compounds:
- 2-hydroxy-R-ibuprofen (MNXM1091702; biggM:2hibup__R)
- NADP(+) (MNXM5; chebi:58349), C21H25N7O17P3, charge -3, SMILES NC(=O)C1=CC=C[N+]([C@@H]2O[C@H](COP(=O)([O-])OP(=O)([O-])OC[C@H]3O[C@@H](N4C=NC5=C4N=CN=C5N)[C@H](OP(=O)([O-])[O-])[C@@H]3O)[C@@H](O)[C@H]2O)=C1
- H2O (WATER; mnx:WATER), H2O, charge 0, SMILES [H]O[H]
- Ibuprofen-R (MNXM1093221; biggM:ibup__R)
- O2 (MNXM735438; chebi:15379), O2, charge 0, SMILES O=O
- NADPH (MNXM738702; chebi:57783), C21H26N7O17P3, charge -4, SMILES NC(=O)C1=CN([C@@H]2O[C@H](COP(=O)([O-])OP(=O)([O-])OC[C@H]3O[C@@H](N4C=NC5=C4N=CN=C5N)[C@H](OP(=O)([O-])[O-])[C@@H]3O)[C@@H](O)[C@H]2O)C=CC1

The same reaction in each source database:
- BiGG IBUP_RCYP2hep (Oxidation of R-ibuprofen to 2-hydroxy-ibuprofen in heaptocytes): H2O H2O + Nicotinamide adenine dinucleotide phosphate + 2-hydroxy-R-ibuprofen = H+ + Nicotinamide adenine dinucleotide phosphate - reduced + O2 O2 + Ibuprofen-R
